One subsystem of Herrgård2008_MetabolicNetwork_Yeast (BioModels MODEL0072364382), a genome-scale metabolic model of Saccharomyces cerevisiae: 5 reactions.

- L-Asparagine + H2O ⇌ L-Aspartate + Ammonium in the cytoplasm. L-asparaginase (EC 3.5.1.1), no gene assigned. PMID 8026756.
- L-Asparagine + H2O ⇌ L-Aspartate + Ammonium in the extracellular. L-asparaginase, extracellular (EC 3.5.1.1), no gene assigned. PMID 3042786.
- L-Asparagine + H2O ⇌ L-Aspartate + Ammonium in the extracellular. L-asparaginase, extracellular (EC 3.5.1.1), no gene assigned. PMID 3042786.
- L-Asparagine + H2O ⇌ L-Aspartate + Ammonium in the extracellular. L-asparaginase, extracellular (EC 3.5.1.1), no gene assigned. PMID 3042786.
- L-Asparagine + H2O ⇌ L-Aspartate + Ammonium in the extracellular. L-asparaginase, extracellular (EC 3.5.1.1), no gene assigned. PMID 3042786.

Subsystem: Asparagine metabolism